MNXR137077: Ala-Leu transport via proton symport

Reaction: 2 PMF [side 1] + L-alanyl-L-leucine [side 1] = 2 PMF [side 2] + L-alanyl-L-leucine [side 2]
Mass and charge balanced. Transport between compartments.
Compounds:
- PMF (MNXM01; mnx:PMF), H, charge 1, SMILES [H+]
- L-alanyl-L-leucine (MNXM1371214; chebi:74389), C9H18N2O3, charge 0, SMILES CC(C)C[C@H](NC(=O)[C@H](C)[NH3+])C(=O)[O-]

The same reaction in each source database:
- ModelSEED rxn12558 (Ala-Leu transport via proton symport): 2 H+ [outside] + Ala-Leu [outside] = 2 H+ [inside] + Ala-Leu [inside]
